GPX3 (Homo sapiens): relations recorded in Comparative Toxicogenomics Database
Gene-to-gene relations here were derived automatically, often by joining two papers through a shared chemical. They need not mean that one gene acts on the other.

GPX3 has its expression controlled by GPX4 [PMID 18400727]; INS [PMID 28628672]; NFE2L2 [PMID 23994065]; NOG [PMID 27188386]; PPARG [PMID 16197558].
GPX3 is affected by (S)-naringenin [PMID 24561720]; 1,10-phenanthroline [PMID 19502547]; 1-chloro-2,4-dinitrobenzene [PMID 20566472]; 17beta-estradiol [PMID 11509743, 18191855, 18556351, 19484750, 19693291]; 2,2',5,5'-tetrachlorobiphenyl [PMID 36804509]; 2,3,7,8-tetrachlorodibenzodioxine [PMID 16682824, 17035482, 19692669, 20959002, 21041162, 21296121 and 2 more]; 3,3',4,4',5-pentachlorobiphenyl [PMID 19692669, 20959002]; 3-isobutyl-1-methyl-7H-xanthine [PMID 28628672]; 4-phenylbutyric acid [PMID 14583596]; 5-aza-2'-deoxycytidine [PMID 18664505, 19194470]; Bandrowski's base [PMID 20566472]; GW 7647 [PMID 31628012]; Gold [PMID 36057382]; N(alpha)-methyl-L-tryptophan [PMID 31054353]; N-acetylsphingosine [PMID 33959992]; Selenium [PMID 15894816, 19244175]; Thioctic Acid [PMID 23649336]; Vitamin E [PMID 19244175]; aflatoxin B1 [PMID 30157460]; alpha-hexylcinnamaldehyde [PMID 20566472]; anthra[1,9-cd]pyrazol-6(2H)-one [PMID 33959992]; aristolochic acid A [PMID 33212167]; azathioprine [PMID 18222062]; benzo[a]pyrene [PMID 27901495]; benzo[a]pyrene diol epoxide I [PMID 20382639].
GPX3 is affected by bisphenol A [PMID 28628672, 30352284, 30903817, 31601247, 33376534]; bisphenol F [PMID 28628672]; cadmium atom [PMID 17120531]; cannabidiol [PMID 31518892]; cerium trichloride [PMID 28954213]; chlorobenzene [PMID 19800902]; chromium(6+) [PMID 30690063]; ciglitazone [PMID 16197558]; cinnamyl alcohol [PMID 20566472]; cisplatin [PMID 27392435]; cobalt dichloride [PMID 19376846]; copper(II) sulfate [PMID 19549813]; cyclosporin A [PMID 20106945, 21632981]; cyfluthrin [PMID 31330490]; cylindrospermopsin [PMID 27494769]; dexamethasone [PMID 19853017, 20032058, 21041162, 21356098, 22733784, 25047013 and 1 more]; disodium selenite [PMID 17536041]; disulfiram [PMID 20566472]; dorsomorphin [PMID 27188386]; doxorubicin [PMID 29803840]; ethanol [PMID 29432896]; eugenol [PMID 20566472]; gold molecular entity [PMID 34973136]; ifosfamide [PMID 9851889]; indometacin [PMID 28628672].
GPX3 is affected by irinotecan [PMID 15956246]; isoeugenol [PMID 20566472]; isotretinoin [PMID 20436886]; medroxyprogesterone acetate [PMID 20843944]; mercaptopurine [PMID 18222062]; mercury dibromide [PMID 27188386]; methylisothiazolinone [PMID 31629900]; methylmercury chloride [PMID 28001369]; nickel sulfate [PMID 20566472]; obeticholic acid [PMID 27939613]; ochratoxin A [PMID 17316727]; oltipraz [PMID 33959992]; ozone [PMID 22196529]; paracetamol [PMID 22230336, 33959992]; paraquat [PMID 23649336, 24561720]; perfluorooctane-1-sulfonic acid [PMID 18424238, 27153767, 33138996]; perfluorooctanoic acid [PMID 18804290, 23146750]; phenylmercury acetate [PMID 26272509, 27188386]; pioglitazone [PMID 30031879]; potassium dichromate [PMID 11678601]; progesterone [PMID 20726854, 20864642]; quercetin [PMID 21632981]; silicon dioxide [PMID 34973136]; sodium arsenite [PMID 21396911, 28229933]; sunitinib [PMID 31533062].
GPX3 is affected by testosterone [PMID 33359661]; tetrathiomolybdate(2-) [PMID 19323979]; trichostatin A [PMID 18664505]; triclosan [PMID 30510588]; valproic acid [PMID 19101580, 23179753, 24383497, 24896083, 25192806, 25979313 and 4 more].